References for The Sea Anemone Peptide Toxin (APETx) Family (TC 8.B.11)

and Shiomi K. (2009). Novel peptide toxins recently isolated from sea anemones. Toxicon. 54(8):1112-8.
Chagot, B., P. Escoubas, S. Diochat, C. Bernard, M. Lazdunski, and H. Darbon. (2005). Solution structure of APETx2, a specific peptide inhibitor of ASIC3 proton-gated channels. Protein Sci. 14(8): 2003-2010.
Diochot, S., M. Salinas, A. Baron, P. Escoubas, and M. Lazdunski. (2007). Peptides inhibitors of acid-sensing ion channels. Toxicon 49: 271-284.
Norton, R.S. (2009). Structures of sea anemone toxins. Toxicon 54: 1075-1088.